EC 3.6.4.B10: chaperonin ATPase (protein-folding, protecting from aggregation, protein stabilizing) (BRENDA) (part 2 of 5)
Reaction: ATP + H2O = ADP + phosphate
Cloning in Methanococcus maripaludis: recombinant expression of archaeal group II chaperonin Mm-cpn in Escherichia coli strain TAB21 lacking its group I chaperonin GroEL, and wild-type and mutant enzymes overexpression in Escherichia coli strain BL21(DE3) [Shah 2016]
Purification in Methanococcus maripaludis: recombinant chaperonin Mm-cpn from Escherichia coli strain BL21(DE3) by anion exchange chromatography, ammonium sulfate fractionation, and gel filtation, followed by ultrafiltration [Shah 2016]
Names used in Methanococcus maripaludis: thermosome [Skjaerven 2015]; MmCpn [Lopez 2015]; archaeal chaperonin [Shah 2016]; group II chaperonin [Shah 2016]; Mm-cpn [Shah 2016]
pH Optimum in Methanococcus maripaludis: 7.5 ATPase assay at [Shah 2016]

Protein in Thermococcus kodakarensis: thsB (Q52500) [Yan 1997]; thsA (P61111), thsB (Q52500) (thsA (P61111): subunit alpha; cold-inducible CpkA; thsB (Q52500): subunit beta; heat-inducible CpkB) [Gao 2012]; thsA (P61111), thsB (Q52500) (thsA (P61111): gene CPKA; thsB (Q52500): gene CPKB) [Gao 2015]
Reaction and mechanism in Thermococcus kodakarensis: ATP + H2O = ADP + phosphate (enzymes exists as a homooligomer in a double-ring structure, which captures non-native proteins in a central cavity to promote correct folding in an ATP-dependent manner) [Yan 1997]
Natural substrates and products in Thermococcus kodakarensis: ATP + H2O -> ADP + phosphate [Gao 2012, Gao 2015]; indole-3-glycerol-phosphate synthase, TrpC, is a specific target protein of CpkA [Gao 2012]; indole-3-glycerol-phosphate synthase, TrpC, is no target protein for CpkB [Gao 2012]; denatured indole-3-glycerol-phosphate synthase of Thermococcus kodakarensis is a CpkA target in vitro, mutant CpkA-E530G is more effective than wild-type enzyme CpkA at facilitating the refolding of chemically unfolded substrate [Gao 2015]
Substrates and products in Thermococcus kodakarensis: ATP + H2O -> ADP + phosphate (the enzyme prevents thermal denaturation and enhances thermostability of Saccharomyces cerevisiae alcohol dehydrogenase. CpkB requires ATP for its chaperonin function at a low CpkB concentration. CpkB functions without ATP when present in excess. CpkB is useful for solubilizing insoluble proteins in vivo) [Yan 1997]
Metals and ions in Thermococcus kodakarensis: Mg2+ (required) [Gao 2012, Gao 2015]
Function in Thermococcus kodakarensis: malfunction (gene disruptant strain DA1 (DELTAcpkA) shows decreased cell growth at 60°C, DA1 cells grow optimally in minimal medium only in the presence of tryptophan but hardly grow in the absence of tryptophan at 60°C. A lesion of functional indole-3-glycerol-phosphate synthase, TrpC, is caused by cpkA disruption, resulting in tryptophan auxotrophy) [Gao 2012]; malfunction (gene disruptant strain DB1 (DELTAcpkB) shows decreased cell growth at 93°C) [Gao 2012]; physiological function (the CpkA C-terminal region plays a key role in cell growth at 60°C) [Gao 2012]; malfunction (introduction of single mutations into the CpkA C-terminal region show that a single base substitution E530G allows the organism to adapt to a lower temperature) [Gao 2015]; possesses two chaperonins, cold-inducible CpkA and heat-inducible CpkB, which are involved in adaptation to low and high temperatures, respectively [Gao 2015]; possesses two chaperonins, cold-inducible CpkA and heat-inducible CpkB, which are involved in adaptation to low and high temperatures, respectively. Clear correlation between the CpkA-type chaperonin gene copy number and growth temperature [Gao 2015]
Expression in Thermococcus kodakarensis: up-regulated (possesses two chaperonins, cold-inducible CpkA and heat-inducible CpkB, which are involved in adaptation to low and high temperatures, respectively) [Gao 2015]
Localisation in Thermococcus kodakarensis: cytoplasm [Gao 2012]
Source tissue in Thermococcus kodakarensis: Thermococcus kodakarensis optimally grows at 85°C, gene disruptant strain DA1 (DELTAcpkA) shows decreased cell growth at 60°C [Gao 2012]; Thermococcus kodakarensis optimally grows at 85°C, gene disruptant strain DB1 (DELTAcpkB) shows decreased cell growth at 93°C [Gao 2012]; Thermococcus kodakarensis grows optimally at 85°C, the mutant strain DA4 (pyrF cpkA-E530G) grows as well as the parental KU216 (pyrF) strain at 60°C, clear correlation between the CpkA-type chaperonin gene copy number and growth temperature [Gao 2015]
Variants in Thermococcus kodakarensis: construction of gene cpkA disruption mutant strains. Gene disruptant strain DA1 (DELTAcpkA) shows decreased cell growth at 60°C as compared to 85°C for the wild-type strain KOD1. The DB2 mutant (DELTAcpkA::cpkB DELTAcpkB), whose cpkB gene is expressed under the control of the cpkA promoter, does not grow at 60°C, and the DB3 mutant (DELTAcpkA(1-524)::cpkB(1-524) DELTAcpkB), whose CpkA amino acid residues 1 to 524 are replaced with corresponding CpkB residues that maintains the C-terminal region intact, grows at 60°C, implying that the CpkA C-terminal region plays a key role in cell growth at 60°C. Proteins coimmunoprecipitated with anti-Cpk from DB1 cells cultivated at 60°C, overview [Gao 2012]; construction of gene cpkB disruption mutant strains. Gene disruptant strain DB1 (DELTAcpkB) shows decreased cell growth at 93°C as compared to 85°C for the wild-type strain KOD1. The DB2 mutant (DELTAcpkA::cpkB DELTAcpkB), whose cpkB gene is expressed under the control of the cpkA promoter, does not grow at 60°C, and the DB3 mutant (DELTAcpkA(1-524)::cpkB(1-524) DELTAcpkB), whose CpkA amino acid residues 1 to 524 are replaced with corresponding CpkB residues that maintains the C-terminal region intact, grows at 60°C, implying that the CpkA C-terminal region plays a key role in cell growth at 60°C. Proteins coimmunoprecipitated with anti-Cpk from DB1 cells cultivated at 60°C, overview [Gao 2012]; D545G (site-directed mutagenesis, the mutant shows a stabilities similar to the wild-type CpkA) [Gao 2015]; D545M (site-directed mutagenesis, the mutant shows slightly higher stabilities than that of wild-type CpkA) [Gao 2015]; E530G (site-directed mutagenesis, the mutant strain DA4 shows increased ATPase activity. The CpkA-E530G mutation prevents cold denaturation of proteins under cold-stress conditions, thereby enabling cells to grow in cooler environments) [Gao 2015]; E530M (site-directed mutagenesis, the mutant shows a stabilities similar to the wild-type CpkA) [Gao 2015]; P538G (site-directed mutagenesis, the mutant shows slightly higher stabilities than that of wild-type CpkA) [Gao 2015]; P538M (site-directed mutagenesis, the mutant shows a stabilities similar to the wild-type CpkA) [Gao 2015]; Q533G (site-directed mutagenesis) [Gao 2015]; Q533M (site-directed mutagenesis, the mutant shows a stabilities similar to the wild-type CpkA) [Gao 2015]
Subunits in Thermococcus kodakarensis: x * 60000, SDS-PAGE [Yan 1997]; x * 59140, calculatzed from sequence [Yan 1997]; x * 60000, about, CpkA, SDS-PAGE [Gao 2012]; x * 60000, about, CpkB, SDS-PAGE [Gao 2012]; x * 60000, about, SDS-PAGE [Gao 2015]
Molecular weight in Thermococcus kodakarensis: 59140 Da (x * 59140, calculatzed from sequence) [Yan 1997]; 60000 Da (x * 60000, SDS-PAGE) [Yan 1997]; 60000 Da (x * 60000, about, CpkA, SDS-PAGE) [Gao 2012]; 60000 Da (x * 60000, about, CpkB, SDS-PAGE) [Gao 2012]; 60000 Da (x * 60000, about, SDS-PAGE) [Gao 2015]
pH optimum in Thermococcus kodakarensis: 7.5 (ATPase assay at) [Gao 2012]; 8 (chaperonin assay at) [Gao 2012]; 7.5 (assay at) [Gao 2015]
Temperature optimum in Thermococcus kodakarensis: 50 °C (mutants Q533G and E530G) [Gao 2015]; 60 °C (mutant D545G) [Gao 2015]; 60-70 °C (wild-type enzyme and mutant P538G) [Gao 2015]; 70 °C (mutants P533M, D545M, and E530M) [Gao 2015]; 80 °C (mutant Q533M) [Gao 2015]
Temperature range in Thermococcus kodakarensis: 30-90 °C (activity range of wild-type and mutant enzymes, profiles overview) [Gao 2015]
Thermal stability in Thermococcus kodakarensis: thermal unfolding plots for recombinant wild-type and mutant enzymes. The thermal unfolding plots for mutants E530M, Q533M, P538M, and D545G are very similar to that for wild-type CpkA. CpkA mutants E530G and Q533M show slightly lower thermal stabilities, while CpkA mutants P538G and D545M show slightly higher stabilities than that of wild-type CpkA [Gao 2015]
Cloning in Thermococcus kodakarensis: expressed in Escherichia coli [Yan 1997]; gene cpkA, recombinant expression of the chimeric chaperonin CpkBA in Escherichia coli [Gao 2012]; gene cpkB, recombinant expression of the chimeric chaperonin CpkBA in Escherichia coli [Gao 2012]; recombinant expression of wild-type and mutant enzymes in Escherichia coli strain BL21(DE3) RIL [Gao 2015]
Purification in Thermococcus kodakarensis: recombinant wild-type and mutant enzymes from Escherichia coli strain BL21(DE3) RIL by heat treatment at 85°C for 30 min, anion exchange chromatography, and gel filtration [Gao 2015]
Names used in Thermococcus kodakarensis: CpkB (beta subunit of a molecular chaperonin) [Yan 1997]; cPKA [Gao 2012, Gao 2015]; CpkB [Gao 2012, Gao 2015]

Protein in Bos taurus: studied in [Cong 2012]; TCP1 (Q32L40) (alpha-subunit) [Skjaerven 2015]; TCP1 (Q32L40), CCT2 (Q3ZBH0), CCT3 (Q3T0K2), CCT4 (F1N0E5), CCT5 (F1MWD3), CCT6A (Q3MHL7), CCT7 (Q2NKZ1), CCT8 (Q3ZCI9) (genes CCT1-5, 6A, 7, and 8 encoding subunits CCT-alpha, CCT-beta, CCT-gamma, CCT-delta, CCT-epsilon, CCT-zeta, CCT-eta, and CCT-theta) [Willison 2018, Roh 2015, Roh 2016b, Moparthi 2016]
Natural substrates and products in Bos taurus: ATP + H2O -> ADP + phosphate [Cong 2012, Willison 2018, Roh 2015, Roh 2016b, Moparthi 2016]; chaperonin TRiC/CCT modulates the folding and activity of leukemogenic fusion oncoprotein AML1-ETO.A folding intermediate of AML1-ETO binds to TRiC directly, mainly through its beta-strand rich, DNA-binding domain (AML-(1-175)), with the assistance of HSP70. TRiC contributes to AML1-ETO proteostasis through specific interactions between the oncoprotein's DNA-binding domain [Roh 2016b]
Substrates and products in Bos taurus: ATP + H2O -> ADP + phosphate (enzyme conformational changes upon ATP binding and throughout the ATPase cycle, structure-function relationship, overview) [Cong 2012]; comparison of the mechanisms of action of the GroEL/GroES and the TRiC chaperonin systems on MreB client protein variants extracted from E.scherichia coli. MreB is a homologue to actin in prokaryotes. Single-molecule fluorescence correlation spectroscopy (FCS) and time-resolved fluorescence polarization anisotropy report the binding interaction of folding MreB with GroEL, GroES and TRiC. Fluorescence resonance energy transfer (FRET) measurements on MreB variants quantifiy molecular distance changes occurring during conformational rearrangements within folding MreB bound to chaperonins [Moparthi 2016]
Metals and ions in Bos taurus: Mg2+ (required) [Cong 2012, Willison 2018, Roh 2015, Roh 2016b]
KM in Bos taurus: chaperonins are machines driven by cycles of ATP binding and hydrolysis, and they all show strong interring negative cooperativity, meaning that the rings are generally in alternative states. Binding cooperativity is positive when the presence of an already bound ligand enhances the binding of another to the macromolecule. Within the CCT rings, there is weak positive cooperativity which may be concerted or sequential, and this aspect of the cooperativity effect is very difficult to distinguish kinetically using Hill coefficients of ATPase kinetics [Willison 2018]
Function in Bos taurus: ATP hydrolysis enhances the intra-ring TRiC subunit interactions, asymmetrically closed conformation of TRiC and expansion of the folding chambers in the ATP hydrolysis transition state, and chamber closing mechanisms of TRiC, structure modeling, overview. Mechanism of TRiC negative inter-ring cooperativity. The TRiC lid remains open in three states of the cycle: ATP bound, ADP bound, and nucleotide free [Cong 2012]; evolution (the enzyme belongs to the group II chaperonins, group II consists of the archaeal (thermosomes) and eukaryotic cytosolic variants (CCT or TRiC). The structure is more complex for group II chaperonins compared to group I chaperonins, EC 3.6.4.9. Evolution of group II chaperonins via rapid multiple gene duplication, folding mechanism, phylogenetic analyses) [Skjaerven 2015]; group II chaperonins cycle between an open, substrate-receptive conformation and a closed, substrate-trapping conformation CCT (chaperonin containing TCP1) or TRiC (TCP1 ring complex) is composed of eight distinct subunits (CCTalpha-1, CCTbeta-2, CCTgamma-3, CCTdelta-4, CCTepsilon-5, CCTzeta-6, CCTeta-7 and CCTtheta-8) organized in a unique intra- and inter-ring arrangement, structure modeling, detailed overview. The substrate-binding region in each of the subunits bears charged and hydrophilic residues in some subunits, whereas other subunits have hydrophobic residues [Skjaerven 2015]; physiological function (chaperonins have elaborate allosteric mechanisms to regulate their functional cycle. Long-range negative cooperativity between the two rings ensures alternation of the folding chambers. No Positive intra-ring cooperativity in group II enzymes) [Skjaerven 2015]; evolution (co-evolution of CCT and the eukaryotic cytoskeleton, overview) [Willison 2018]; metabolism (CCT-actin system, overview) [Willison 2018]; structure and evolution of eukaryotic chaperonin-containing TCP-1 and its mechanism that folds actin into a protein spring, overview [Willison 2018]; evolution (the eukaryotic chaperonin family includes the type I chaperonin, HSP60, and the type II hetero-oligomeric chaperonin, TRiC (T-complex protein-1 ring complex, also known as CCT). Chaperones often function as large protein complexes that include other proteins called co-chaperones) [Roh 2015]; metabolism (chaperone network involving HSP70, HSP90, and TRiC, overview) [Roh 2015]; large conformational changes occur upon nucleotide binding and hydrolysis. The conformational cycling begins with the binding of ATP and a transition of the complex to the closed conformation required for ATP hydrolysis to bring the lid helices into close proximity. Opening of the lid occurs in conjunction with releasing ADP from the active site. The complex can exist in an asymmetrical conformation with one ring closed and one open even during ATP cycling conditions, suggesting a inter-ring allosteric model mediated through a two-stroke mechanism. Molecular architecture of TRiC/CCT from the crystal structure, PDB ID 2XSM [Roh 2015]
Function in Bos taurus: physiological function (chaperonins are essential for cell survival as they protect against proteotoxic stress that may lead to protein misfolding and aggregation. Chaperonin TRiC (T-complex protein-1 ring complex, also known as CCT) in the development and progression of cancer. Type II chaperonin TRiC/CCT contributes to oncogenesis. TRiC assists productive folding of substrate proteins by undergoing conformational changes that are ATP-dependent. Interaction of TRiC with p53 promotes the protein folding and activity of p53, a tumor suppressor protein that plays a critical role in preventing malignant cancer cell development. p53 primarily functions as a transcription factor that modulates the expression of a variety of genes involved in cellular responses such as cell-cycle arrest and apoptosis. Contribution of TRiC to mutant p53-mediated oncogenesis is not as straightforward as it is for STAT3. TRiC plays a critical role in the regulation of cell cycle progression and modulates cell cycle regulatory proteins) [Roh 2015]; physiological function (chaperonin TRiC/CCT modulates the folding and activity of leukemogenic fusion oncoprotein AML1-ETO. AML1-ETO is the most common fusion oncoprotein causing acute myeloid leukemia (AML), a disease with a 5-year survival rate of only 24%. AML1-ETO functions as a rogue transcription factor, altering the expression of genes critical for myeloid cell development and differentiation. The biosynthesis and folding of the AML1-ETO protein is facilitated by interaction with the essential eukaryotic chaperonin TRiC (or CCT)) [Roh 2016b]; evolution (the protein MreB structure is rearranged by a binding-induced expansion mechanism in TRiC, GroEL and GroES. These results are quantitatively comparable to the structural rearrangements found during the interaction of beta-actin with GroEL and TRiC, indicating that the mechanism of chaperonins is conserved during evolution) [Moparthi 2016]; metabolism (comparison of the mechanisms of action of the GroEL/GroES and the TRiC chaperonin systems on MreB client protein variants extracted from Escherichia coli. MreB is a homologue to actin in prokaryotes) [Moparthi 2016]; enzyme structure homology modelling using the structure of TRiC/ADP (PDB ID 4A13, Bos taurus) and of GroES and GroEL/ES/ATP (PDB ID 1AON, Escherichia coli). Structure comparisons, overview [Moparthi 2016]; physiological function (chaperonins are large, multimeric, barrel-shaped proteins, which assist in the folding and prevent aggregation of non-native proteins. The protein MreB structure is rearranged by a binding-induced expansion mechanism in TRiC, GroEL and GroES. These results are quantitatively comparable to the structural rearrangements found during the interaction of beta-actin with GroEL and TRiC. The chaperonin-bound MreB is also significantly compacted after addition of AMP-PNP for both the GroEL/ES and TRiC systems. Most importantly, GroES may act as an unfoldase by inducing a dramatic initial expansion of MreB (even more than for GroEL) implicating a role for MreB folding, suggesting a delivery mechanism for GroES to GroEL in prokaryotes) [Moparthi 2016]
Expression in Bos taurus: subunit CCT1 is transcriptionally modulated by the driver oncogene, phosphatidylinositide 3-kinases (PI3K) [Roh 2015]
Localisation in Bos taurus: cytosol [Cong 2012, Skjaerven 2015, Willison 2018]
Source tissue in Bos taurus: testis [Cong 2012, Roh 2016b]
Subunits in Bos taurus: octamer (unique asymmetric pattern among the eight subunits of TRiC in the nucleotide-free state, mechanism of TRiC negative inter-ring cooperativity. The TRiC lid remains open in three states of the cycle: ATP bound, ADP bound, and nucleotide free, structure-function relationship, structure modeling and electron cryo-microscopy, overview) [Cong 2012]; heterohexadecamer (TRiC is a double-ringed structure composed of eight homologous but distinct subunits (CCT1-8)) [Roh 2015]
pH optimum in Bos taurus: 8 (assay at) [Roh 2016b]
Temperature optimum in Bos taurus: 37 °C (assay at) [Roh 2016b]
Crystal structure in Bos taurus: structure analysis of the open conformation of the mammalian chaperonin CCT in complex with tubulin, overview [Roh 2015]
Purification in Bos taurus: native enzyme from bovine testes by anion exchange chromatography and gel filtration [Roh 2016b]
Names used in Bos taurus: chaperonin TRiC [Cong 2012]; eukaryotic group II chaperonin [Cong 2012]; TRiC/CCT [Cong 2012, Roh 2015]; CCT [Skjaerven 2015, Willison 2018, Roh 2015, Roh 2016b, Moparthi 2016]; chaperonin containing TCP-1 [Skjaerven 2015]; TCP1 ring complex [Skjaerven 2015]; TriC [Skjaerven 2015, Roh 2016b, Moparthi 2016]; CCT ATPase [Willison 2018]; CCT/TRiC [Willison 2018]; eukaryotic chaperonin [Willison 2018]; TCP-1 [Willison 2018]; T-complex protein-1 ring complex [Roh 2015]; type II chaperonin [Roh 2015]

Protein in Saccharomyces cerevisiae: TCP1 (P12612) [Skjaerven 2015]; studied in [Lopez 2015]; TCP1 (P12612), CCT2 (P39076), CCT3 (P39077), CCT4 (P39078), CCT5 (P40413), CCT6 (P39079), CCT7 (P42943), CCT8 (P47079) (genes CCT1-8 encoding subunits CCT-alpha, CCT-beta, CCT-gamma, CCT-delta, CCT-epsilon, CCT-zeta, CCT-eta, and CCT-theta) [Willison 2018, Korobko 2016, Zang 2016]
Natural substrates and products in Saccharomyces cerevisiae: ATP + H2O -> ADP + phosphate [Skjaerven 2015, Lopez 2015, Willison 2018, Korobko 2016, Zang 2016]; TRiC mediates protein folding by encapsulation. It utilizes a built-in lid mechanism of helical protrusions extending from the apical domains that function similar to the blades of a camera iris. This mechanism allows linker sequences between sequential protein domains to protrude through the narrow oculus of the aperture for domain-wise protein encapsulation. The apical domains of the paralogous subunits differ in their specificity for substrate protein binding, allowing TRiC to mediate the folding of a range of structurally diverse proteins including tubulins and actin, as well as many proteins with WD40 beta-propeller domains. Cavity closure is triggered by ATP hydrolysis, not ATP binding. TRiC also binds and masks polyQ-expanded fragments of the Huntington's disease protein, inhibiting their toxic aggregation [Skjaerven 2015]
Substrates and products in Saccharomyces cerevisiae: ATP + H2O -> ADP + phosphate (nucleotide binding structure and conformational changes, overview) [Lopez 2015]; CCT/TRiC is mixed rapidly with different concentrations of ATP, and the amount of phosphate formed upon ATP hydrolysis is measured as a function of time using the coumarin-labeled phosphate-binding protein method. Two burst phases are observed, followed by a lag phase and then a linear steady-state phase of ATP hydrolysis [Korobko 2016]; eukaryotic chaperonin TRiC (CCT) shows a staggered ATP binding mechanism, staggrered binding of ATP on the CCT6 side of nucleotide partially preloaded (NPP) stated TRiC. ATP binding affects TRiC inter- and intraring interactions. The ATP binding affinity varies among the eight distinct subunits of TRiC. Multiple modes of nucleotide binding in yeast TRiC, detailed overview. The staggered ATP binding mechanism may actually result from the delayed release of the residual ADP of these three subunits CCT8, CCT6, and CCT3 [Zang 2016]
Cofactors in Saccharomyces cerevisiae: phosducin II [Willison 2018]; phosducin III [Willison 2018]
Metals and ions in Saccharomyces cerevisiae: Mg2+ (required) [Skjaerven 2015, Lopez 2015, Willison 2018, Korobko 2016, Zang 2016]
Inhibitors (-) in Saccharomyces cerevisiae: AMP-PNP (ADP (or ATP, with a minor likelihood) remains bound on the CCT6 side of TRiC in the presence of excess AMP-PNP (10 mM), although some of the ADP may be replaced by AMP-PNP) [Zang 2016]
KM in Saccharomyces cerevisiae: chaperonins are machines driven by cycles of ATP binding and hydrolysis, and they all show strong interring negative cooperativity, meaning that the rings are generally in alternative states. Binding cooperativity is positive when the presence of an already bound ligand enhances the binding of another to the macromolecule. Within the CCT rings, there is weak positive cooperativity which may be concerted or sequential, and this aspect of the cooperativity effect is very difficult to distinguish kinetically using Hill coefficients of ATPase kinetics [Willison 2018]; transient kinetic analysis of ATP hydrolysis by chaperonin CCT/TRiC, stopped-flow measurements. Two burst phases are observed, followed by a lag phase and then a linear steady-state phase of ATP hydrolysis. The burst phases are found to decrease with increasing ATP and K+ concentrations, thereby indicating that the apo state of CCT/TRiC is in equilibrium between several conformations and that conformational selection by ATP takes place before hydrolysis. The amplitude of the lag phase, which follows, decreases with increasing ATP concentrations, thus indicating that it reflects a transition between states with low affinity for ATP and a state with high affinity for ATP that is predominant under steady-state conditions. A kinetic model based on the data is suggested, in which CCT/TRiC is in equilibrium between a relatively large number of states that are distinguished kinetically, in agreement with its proposed sequential allosteric mechanism, overview [Korobko 2016]
Function in Saccharomyces cerevisiae: evolution (the chaperonins of group II in the cytosol of archaea and eukaryotic cells share the three-domain subunit topology and cylindrical architecture with the group I chaperonins, EC 3.6.4.9, but function without a GroES-like cofactor) [Skjaerven 2015]; group II chaperonins generally contain eight subunits per ring and have a tendency to heterooligomer formation. TRiC contains eight paralogous subunits per ring assembled in a defined order [Skjaerven 2015]; physiological function (chaperonins are essential for protein folding in all domains of life. They stand out among ATP-dependent chaperones in that they form large 800-1000 kDa double-ring complexes with an internal chamber in each ring. Their basic function is to provide a nano-cage for the folding of single protein molecules to occur in isolation, unimpaired by aggregation. Enzyme TRiC mediates protein folding by encapsulation and displays negative inter-ring cooperativity, favoring asymmetric complexes with one ring open and the other closed. The inner surface of the TRiC chamber is divided into two halves with opposite charge character. This charge asymmetry coincides with an asymmetry in ATP binding and hydrolysis: four adjacent subunits have high affinity for ATP and neutral or negative surface charge, while the other four subunits have low affinity for ATP and positive surface charge. Chamber closure and release of substrate protein can initiate asymmetrically and proceed in a sequential mechanism. TRiC also binds and masks polyQ-expanded fragments of the Huntington's disease protein, inhibiting their toxic aggregation) [Skjaerven 2015]; evolution (the enzyme belongs to the eukaryotic group II chaperonins. Group II chaperonins are found in archaea and the eukaryotic cytosol. They consist of two stacked rings, each composed of eight 50- to 60-kDa subunits, but do not have an obligate co-chaperone in the same manner as the group I chaperonins. Rather, they contain a built-in lid that closes the folding chamber and are thus competent to fold substrates in vitro without the assistance of accessory proteins. Group II chaperonins appear to be at the heart of a complex network of co-chaperones, e.g. the phosducin-like proteins that enhance TRiC-mediated folding of several substrates. The eukaryotic group II chaperonin, i.e. TRiC/CCT, differs from its simpler archaeal homologues in that it is composed of eight paralogous subunits, while in eukaryotic chaperonin, TRiC/CCT, each ring contains eight distinct, paralogous subunits occupying fixed positions in the complex) [Lopez 2015]
Function in Saccharomyces cerevisiae: enzyme structure and architecture comparisons and modeling, structure-function analysis of group II chaperonins, ATP-driven conformational cycle of the group II chaperonin, overview [Lopez 2015]; physiological function (the enzymes TRiC/CCT are absolutely required for folding many essential proteins, including cytoskeletal proteins such as tubulin and actin, as well as cell cycle regulators such as CDC20 and CDH1. About 10% of cytosolic proteins interact with the eukaryotic chaperonin TRiC/CCT along their folding trajectory) [Lopez 2015]; evolution (co-evolution of CCT and the eukaryotic cytoskeleton, overview) [Willison 2018]; metabolism (CCT-actin system, overview. Interactions between CCT, actin and Plp2p in yeast: the actin map shows the CCT-binding sites, I, II and III and hinges, and the essential actin-binding D244 residue located in actin subdomain 4, which biochemically cross-links to the CCT8 subunit. Yeast actin (ACT1) binding to yeast CCT induces protease resistance in Cct4p and Cct8p. The PLP2 component shows its interactions with CCT subunits, CCT1, CCT4 and CCT8) [Willison 2018]; structure and evolution of eukaryotic chaperonin-containing TCP-1 and its mechanism that folds actin into a protein spring, overview. The individual CCT subunits have different functions in cells. CCT-folding activity stalls at low ATP concentrations. Binding of the non-hydrolysable ATP analog adenosine 5'-(beta,gamma-imino)-triphosphate to the ternary complex leads to 3fold faster release of actin from CCT following the addition of ATP, suggesting a two-step folding process with a conformational change occurring upon closure of the cavity and a subsequent near-final folding step involving packing of the C-terminus to the native-like state. Proposed one-dimensional free-energy landscape for actin folding, overview. Actin folding and unfolding behaviour in vitro and thermodynamics [Willison 2018]; physiological function (subunit CCT8 and the CCT complex are involved in Ras signalling and morphogenesis, and in the polarisome and cell polarity, respectively) [Willison 2018]; determination of kinetic intermediates in the sequential allosteric pathway of CCT/TRiC, kinetic mechanism and model, overview [Korobko 2016]; physiological function (the chaperonin-containing t-complex polypeptide 1 (CCT or TRiC) assists protein folding in an ATP-dependent manner. CCT/TRiC has been found to mediate the folding of beta-actin, alpha- and beta-tubulin, and several hundred other proteins in addition to several clinically important proteins such as p53 and the oncoprotein AML1-ETO) [Korobko 2016]
Function in Saccharomyces cerevisiae: evolution (TRiC has evolved into a complex structurally divided into two sides whose nucleotide binding and ring closure occur in a staggered manner, thus making it a highly coordixadnated macromolecular machine) [Zang 2016]; the CCT2 subunit pair forms an unexpected Z shape. ATP binding induces a dramatic conformational change on the CCT2 side, thereby suggesting that CCT2 plays an essential role in TRiC allosteric cooperativity. The TRiC nucleotide cycle coordinates with its mechanical cycle in preparing folding intermediates for further productive folding, overview. The five ATP-binding subunits (CCT1-CCT4-CCT2-CCT5-CCT7) are located symmetrically around the on-axis CCT2 subunit in both rings and occupying one entire side of the complex. Accordingly, the ATP-driven conformational changes prixadmarily occur on that side. In contrast, the opposite CCT6 side of the complex (CCT8-CCT6-CCT3), most probably with ADP bound or partially occupying the nucleotide pocket, remains mostly poised in the ATP binding process. Thus, it appears that TRiC has evolved to be structurally divided into two sides. In addition, all of the sixteen subunits have their nucleotide pockets fully occupied in the further-refined yeast TRiC X-ray structure in the conformation with both rings tightly closed, thus suggesting that the subunits on the CCT6 side also have ATP-binding and ATP-hydrolysis abilities [Zang 2016]
Localisation in Saccharomyces cerevisiae: cytosol [Skjaerven 2015, Lopez 2015, Willison 2018]
Variants in Saccharomyces cerevisiae: G345D (site-directed mutagenesis in subunit CCT4 decreases cooperativity in ATP binding compared to wild-type) [Korobko 2016]
Subunits in Saccharomyces cerevisiae: oligomer (subunit arrangement of the hetero-oligomeric eukaryotic chaperonin TRiC) [Lopez 2015]; heterohexadecamer (dimer of octamers, analysis of subunit locations in open-state TRiC by inner-subunit eGFP tagging, overview. TRiC has a double-ring structure, and each ring consists of eight homologous but distinct subunits arranged in a specific order) [Zang 2016]
pH optimum in Saccharomyces cerevisiae: 7.5 (assay at) [Korobko 2016]
Temperature optimum in Saccharomyces cerevisiae: 25 °C (assay at) [Korobko 2016]
Crystal structure in Saccharomyces cerevisiae: crystal structure analysis, PDB ID 4D8Q [Skjaerven 2015]; cryo-EM structures of Saccharomyces cerevisiae TRiC in a nucleotide partially preloaded (NPP) state and in the ATP-bound state at 4.7 A and 4.6 A resolution, respectively [Zang 2016]
Purification in Saccharomyces cerevisiae: native enzyme by calmodulin affinity chromatography and gel filtration [Korobko 2016]
Names used in Saccharomyces cerevisiae: TriC [Skjaerven 2015, Lopez 2015, Korobko 2016]; CCT [Lopez 2015, Willison 2018, Korobko 2016, Zang 2016]; CCT ATPase [Willison 2018]; CCT/TRiC [Willison 2018]; eukaryotic chaperonin [Willison 2018]; TCP-1 [Willison 2018, Korobko 2016]; CCT/TRiC chaperonin [Korobko 2016]; chaperonin-containing t-complex polypeptide 1 [Korobko 2016]; eukaryotic chaperonin TRiC [Zang 2016]

References:
[Yan 1997] Yan, Z.; Fujiwara, S.; Kohda, K.; Takagi, M.; Imanaka, T. In vitro stabilization and in vivo solubilization of foreign proteins by the beta subunit of a chaperonin from the hyperthermophilic archaeon Pyrococcus sp. strain KOD1 (1997), Appl. Environ. Microbiol., 63, 785-789.
[Gao 2012] Gao, L.; Danno, A.; Fujii, S.; Fukuda, W.; Imanaka, T.; Fujiwara, S. Indole-3-glycerol-phosphate synthase is recognized by a cold-inducible group II chaperonin in Thermococcus kodakarensis (2012), Appl. Environ. Microbiol., 78, 3806-3815.
[Cong 2012] Cong, Y.; Schroeder, G.; Meyer, A.; Jakana, J.; Ma, B.; Dougherty, M.; Schmid, M.; Reissmann, S.; Levitt, M.; Ludtke, S.; Frydman, J.; Chiu, W. Symmetry-free cryo-EM structures of the chaperonin TRiC along its ATPase-driven conformational cycle (2012), EMBO J., 31, 720-730.
[Skjaerven 2015] Skjaerven, L.; Cuellar, J.; Martinez, A.; Valpuesta, J.M. Dynamics, flexibility, and allostery in molecular chaperonins (2015), FEBS Lett., 589, 2522-2532.
[Gao 2015] Gao, L.; Imanaka, T.; Fujiwara, S. A mutant chaperonin that is functional at lower temperatures enables hyperthermophilic Archaea to grow under cold-stress conditions (2015), J. Bacteriol., 197, 2642-2652.
[Lopez 2015] Lopez, T.; Dalton, K.; Frydman, J. The mechanism and function of group II chaperonins (2015), J. Mol. Biol., 427, 2919-2930.
[Willison 2018] Willison, K.R. The structure and evolution of eukaryotic chaperonin-containing TCP-1 and its mechanism that folds actin into a protein spring (2018), Biochem. J., 475, 3009-3034 .
[Korobko 2016] Korobko, I.; Nadler-Holly, M.; Horovitz, A. Transient kinetic analysis of ATP hydrolysis by the CCT/TRiC chaperonin (2016), J. Mol. Biol., 428, 4520-4527 .
[Roh 2015] Roh, S.H.; Kasembeli, M.; Bakthavatsalam, D.; Chiu, W.; Tweardy, D.J. Contribution of the type II chaperonin, TRiC/CCT, to oncogenesis (2015), Int. J. Mol. Sci., 16, 26706-26720 .
[Shah 2016] Shah, R.; Large, A.T.; Ursinus, A.; Lin, B.; Gowrinathan, P.; Martin, J.; Lund, P.A. Replacement of GroEL in Escherichia coli by the group II chaperonin from the archaeon Methanococcus maripaludis (2016), J. Bacteriol., 198, 2692-2700 .
[Roh 2016b] Roh, S.H.; Kasembeli, M.; Galaz-Montoya, J.G.; Trnka, M.; Lau, W.C.; Burlingame, A.; Chiu, W.; Tweardy, D.J. Chaperonin TRiC/CCT modulates the folding and activity of leukemogenic fusion oncoprotein AML1-ETO (2016), J. Biol. Chem., 291, 4732-4741 .
[Zang 2016] Zang, Y.; Jin, M.; Wang, H.; Cui, Z.; Kong, L.; Liu, C.; Cong, Y. Staggered ATP binding mechanism of eukaryotic chaperonin TRiC (CCT) revealed through high-resolution cryo-EM (2016), Nat. Struct. Mol. Biol., 23, 1083-1091 .
[Moparthi 2016] Moparthi, S.B.; Carlsson, U.; Vincentelli, R.; Jonsson, B.H.; Hammarstroem, P.; Wenger, J. Differential conformational modulations of MreB folding upon interactions with GroEL/ES and TRiC chaperonin components (2016), Sci. Rep., 6, 28386 .